MNXR132767: glycogen phosphorylase

Reaction: alpha-D-glucose 1-phosphate (MNXM1364214) + Amylose (MNXM727739) = Glycogen (MNXM738131) + phosphate (MNXM9)
Not balanced or not checked.
Compounds:
- alpha-D-glucose 1-phosphate (MNXM1364214; chebi:58601), C6H11O9P, charge -2, SMILES O=P([O-])([O-])O[C@H]1O[C@H](CO)[C@@H](O)[C@H](O)[C@H]1O
- Amylose (MNXM727739; sabiorkM:1529), C6H10O5*2, charge 0, SMILES [*]O[C@H]1O[C@H](CO)[C@@H]([*])[C@H](O)[C@H]1O
- Glycogen (MNXM738131; keggC:C00182), C24H42O21, charge 0, SMILES OC[C@H]1O[C@H](OC[C@H]2O[C@H](O[C@H]3[C@H](O)[C@@H](O)[C@@H](O)O[C@@H]3CO)[C@H](O)[C@@H](O)[C@@H]2O[C@H]2O[C@H](CO)[C@@H](O)[C@H](O)[C@H]2O)[C@H](O)[C@@H](O)[C@@H]1O
- phosphate (MNXM9; chebi:43474), HO4P, charge -2, SMILES [H]OP(=O)([O-])[O-]
EC numbers: 2.4.1.1 (glycogen phosphorylase)

The same reaction in each source database:
- SABIO-RK 6513: Phosphate + Glycogen = alpha-D-Glucose 1-phosphate + alpha-D-Glucan
